Krt7 (MGI:MGI:96704)
Organism: Mus musculus
Type: Gene Ontology causal activity model

Annotated activities:
- Krt7 has protein binding; input Krt13 [physical interaction: PMID 11591653]
- Krt7 has protein binding; input Krt25 [physical interaction: PMID 11591653]